Curated chemical-gene interactions, Comparative Toxicogenomics Database
Organism: Psammechinus miliaris

Effects on cell and tissue processes:
- the compound results in decreased fertilization, in Ovum (PMID 19460461)

Compound: bisphenol A (MeSH C006780)
